# DGAT1, diacylglycerol O-acyltransferase 1 (Macaca mulatta)

Lipid-related gene in the LIPID MAPS Proteome Database (LMP014002). Gene ID 701489. UniProt F6Q252.

Alternate names: diacylglycerol O-acyltransferase 1; diacylglycerol O-acyltransferase homolog 1;
Map Location: chromosome:8
Similarity: Belongs to the membrane-bound acyltransferase family. Sterol o-acyltransferase subfamily.
Subcellular Location: Endoplasmic reticulum membrane ; Multi-pass membrane protein
KEGG pathways: Fat digestion and absorption; Glycerolipid metabolism; Metabolic pathways; Retinol metabolism; Triacylglycerol biosynthesis
GO function: 2-acylglycerol O-acyltransferase activity (IEA); diacylglycerol O-acyltransferase activity (IEA)
GO process: diacylglycerol metabolic process (IEA); fatty acid homeostasis (IEA); lipid storage (IEA); long-chain fatty-acyl-CoA metabolic process (IEA); triglyceride biosynthetic process (IEA); very-low-density lipoprotein particle assembly (IEA)
GO component: endoplasmic reticulum membrane (IEA); integral component of membrane (IEA)
Domains: Diacylglycerol O-acyltransferase 1; Membrane bound O-acyl transferase, MBOAT; Sterol O-acyltransferase, ACAT/DAG/ARE types